# References for The Porous TiO2/Silver Antibacterial Layer (PTSA-L) Family (TC 1.D.317)

Necula, B.S., L.E. Fratila-Apachitei, S.A. Zaat, I. Apachitei, and J. Duszczyk. (2009). In vitro antibacterial activity of porous TiO2-Ag composite layers against methicillin-resistant Staphylococcus aureus. Acta Biomater 5: 3573-3580.